Curated model of A. baumannii ATCC 19606 (BioModels MODEL2406250008): Glyoxylate and dicarboxylate metabolism; rn00680 Methane metabolism; rn01100 Metabolic pathways; rn01120 Microbial metabolism in diverse environments; rn01200 Carbon metabolism
Organism: Acinetobacter baumannii ATCC 19606 = CIP 70.34 = JCM 6841
1 reaction and 1 gene.

- Formate + NAD+ → CO2 + NADH + H+ in the cytoplasm. formate:NAD+ oxidoreductase (EC 1.2.1.2), encoded by PROKKA_01960.